nr5a5 (ZFIN:ZDB-GENE-030131-4652)
GO-CAM causal activity model. Organism: Danio rerio.

Annotated activities:
- nr5a5 has DNA binding [direct assay: PMID 14517294]
- nr5a5 has DNA-binding transcription factor activity [direct assay: PMID 14517294]